enabled by FPR1 Scer
Organism: Saccharomyces cerevisiae S288C
Type: Gene Ontology causal activity model
Gene products: FPR1

Activities:
1. DNA-binding transcription activator activity, RNA polymerase II-specific, enabled by FPR1 [PMID 32603360]
   part of: transcription by RNA polymerase II [PMID 32603360]